cyclin H
KEGG ortholog K06634
Symbol: CCNH

Pathways:
  Basal transcription factors (map03022)
  Nucleotide excision repair (map03420)
  Cell cycle (map04110)

Functional classification:
  KEGG Orthology (KO) > Brite Hierarchies > Protein families: genetic information processing > Transcription machinery
  KEGG Orthology (KO) > Brite Hierarchies > Protein families: genetic information processing > DNA repair and recombination proteins
  Transcription machinery > Eukaryotic type > RNA polymerase II system > Basal transcription factors > TFIIH
  DNA repair and recombination proteins > Eukaryotic type > SSBR (single strand breaks repair) > NER (nucleotide excision repair) > TFIIH complex

Genes in model organisms:
  Homo sapiens (human): CCNH
  Mus musculus (house mouse): Ccnh
  Drosophila melanogaster (fruit fly): CycH
  Caenorhabditis elegans (nematode): cyh-1
  Saccharomyces cerevisiae (budding yeast): CCL1
  Arabidopsis thaliana (thale cress): CYCH;1
  Rattus norvegicus (rat): Ccnh
  Danio rerio (zebrafish): ccnh
  Schizosaccharomyces pombe (fission yeast): mcs2
  Oryza sativa japonica (Japanese rice): CYCH-1

References:
  Tirode F et al. Reconstitution of the transcription factor TFIIH: assignment of functions for the three enzymatic subunits, XPB, XPD, and cdk7. Mol Cell 3:87-95 (1999) doi:10.1016/S1097-2765(00)80177-X
